A drug

Properties:
* Formula: C12H10I3N2O4. Na
* Exact mass: 649.7672
* Mol weight: 649.92

Efficacy:
* Diagnostic aid (radiopaque medium)

Name of this drug: Metrizoate sodium (USAN)
KEGG drug D01880
Also called: Sodium metrizoate (JAN/INN)

Classification:
* Anatomical Therapeutic Chemical (ATC) classification > V VARIOUS > V08 CONTRAST MEDIA > V08A X-RAY CONTRAST MEDIA, IODINATED > V08AA Watersoluble, nephrotropic, high osmolar X-ray contrast media > V08AA02 Metrizoic acid

Comment:
* ATC code: V08AA02
* Chemical structure group: DG01173

Cross-references:
* CAS: 7225-61-8
* PubChem: 7848942
* ChEBI: 31730
* LigandBox: D01880
* J-GLOBAL: J3.422C
